Pathway figure: Uncovering the assembly pathway of human ribosomes and its emerging links to disease
Paper: Uncovering the assembly pathway of human ribosomes and its emerging links to disease. Katherine E Bohnsack, et al. EMBO J. 2019 Jul 1;38(13):e100278. PMC6600647, F3

Caption: Schematic model showing the expression and assembly of ribosomal proteins (RP). Red arrows indicated sequential steps in the process, and dashed black lines indicate maturation of pre‐ribosomal particles. Pink circles containing a white “C” depict dedicated ribosomal protein chaperones. CP, central protuberance.
